8-[(1R,2R)-3-Oxo-2-{(Z)-pent-2-enyl}cyclopentyl]octanoate
KEGG compound C22503
Also called: 8-[(1R,2R)-3-Oxo-2-{(Z)-pent-2-enyl}cyclopentyl]octanoic acid; (9R,13R)-10,11-Dihydro-12-oxo-15-phytoenoate

## Properties
* Formula: C18H30O3
* Exact mass: 294.2195
* Mol weight: 294.429

## Reactions
* 8-[(1R,2R)-3-Oxo-2-{(Z)-pent-2-enyl}cyclopentyl]octanoate + NADP+ <=> (9R,13R)-12-Oxo-phytodienoic acid + NADPH + H+ (R12992, EC 1.3.1.42)

## Classification
* Lipids > FA  Fatty acyls > FA02 Octadecanoids > FA0201 12-oxophytodienoic acid metabolites

## Cross-references
* ChEBI: 15720 49265
